Regulated operon: ydhD
Organism: Bacillus subtilis 168
Source: DBTBS 4.1

Genes
Genes Synonyms Direction Genome position Function COG ID
ydhD
+ 616672..617934 COG3858R

Operon evidence: Northern blotting (1.3 kb transcript)
Reference: Kodama T, et al. (2000)

Promoters

Binding factor Regulation Location Absolute position Binding seq.(cis-element) Experimental evidence
SigE Promoter ND ND ND Kodama T, et al. (2000): NB DB

Terminator

No Data
